2-hydroxyethylphosphonate-CMP (cpd35861) in ModelSEED biochemistry

formula C11H17N3O11P2, charge -2, mass 429.216; SMILES Nc1ccn([C@@H]2O[C@H](COP(=O)([O-])OP(=O)([O-])CCO)[C@@H](O)[C@H]2O)c(=O)n1; InChIKey ODFOOQGQRDVSPW-PEBGCTIMSA-L

Synonyms: HEP-CMP; cytidine 5'-{[hydroxy(2-hydroxyethyl)phosphonoyl]phosphate}; cytidylyl-2-hydroxyethylphosphonate

MetaCyc CPD-21481; ChEBI 142876

Formed in:
- CTP + 2-Hydroxyethylphosphonate <=> PPi + 2-hydroxyethylphosphonate-CMP (rxn44755)
Consumed in:
- 2 S-Adenosyl-L-methionine + Donor-H2 + 2-hydroxyethylphosphonate-CMP <=> S-Adenosyl-homocysteine + L-Methionine + 2 H+ + 5'-Deoxyadenosine + Acceptor + 2-hydroxyprophylphosphonate-CMP (rxn44579, EC 2.1.1.308)
- 2 S-Adenosyl-L-methionine + Donor-H2 + 2-hydroxyethylphosphonate-CMP <=> S-Adenosyl-homocysteine + L-Methionine + 5'-Deoxyadenosine + Sulfur-Acceptors + 2-hydroxyprophylphosphonate-CMP (rxn54605)